Organism: Homo sapiens

Regulation collected from pathway and interaction resources:
1. HIF1A (Hypoxia-inducible factor 1-alpha) induces transcription of [this gene product] [TransmiR; PMID 25129238]
2. HNF4A (Hepatocyte nuclear factor 4-alpha) induces transcription of [this gene product] [TransmiR; PMID 23775631]
3. SMAD4 (SMAD family member 4) represses transcription of [this gene product] [TransmiR; PMID 25114173]

Target: hsa-miR-376c-5p
Identifier: MIMAT0022861